Variant: PPP2R5C mutation
KEGG variant 5527v1, Homo sapiens
Type: Loss of function
Gene: PPP2R5C  serine/threonine-protein phosphatase 2A 56 kDa regulatory subunit gamma isoform isoform a

Variations:
- mutations; OmimVar: 601645

Networks:
- Chromosome cohesion and segregation (nt06512)
- PI3K signaling (nt06530)

Diseases:
- Houge-Janssens syndrome (H02632)

References:
- Verbinnen I et al. Pathogenic de novo variants in PPP2R5C cause a neurodevelopmental disorder within the Houge-Janssens syndrome spectrum. Am J Hum Genet 112:554-571 (2025) doi:10.1016/j.ajhg.2025.01.021
